Type: peptide

Targets:
tumor necrosis factor receptor 1 [TNFRSF1A] (non-selective; human)
tumor necrosis factor receptor 2 [TNFRSF1B] (non-selective; human)

Ligand: tumour necrosis factor membrane form